Pathway: tetrahydrofolate interconversion
Organism: Ehrlichia ruminantium (strain Welgevonden)

Class: One-carbon metabolism

Member: Bifunctional protein FolD, gene folD (Erum6730), UniProt Q5HAK8, EC 1.5.1.5, 3.5.4.9
  (6R)-5,10-methylene-5,6,7,8-tetrahydrofolate + NADP(+) = (6R)-5,10-methenyltetrahydrofolate + NADPH [RHEA:22812]
  (6R)-5,10-methenyltetrahydrofolate + H2O = (6R)-10-formyltetrahydrofolate + H(+) [RHEA:23700]
  Function: Catalyzes the oxidation of 5,10-methylenetetrahydrofolate to 5,10-methenyltetrahydrofolate and then the hydrolysis of 5,10-methenyltetrahydrofolate to 10-formyltetrahydrofolate.
  Evidence for the pathway: by sequence model
Member: Serine hydroxymethyltransferase, gene glyA (Erum6840), UniProt Q5HAJ7, EC 2.1.2.1
  (6R)-5,10-methylene-5,6,7,8-tetrahydrofolate + glycine + H2O = (6S)-5,6,7,8-tetrahydrofolate + L-serine [RHEA:15481]
  Cofactors: pyridoxal 5'-phosphate
  Location: Cytoplasm
  Evidence for the pathway: by sequence model
